# Acetylation and Deacetylation of RelA in The Nucleus (PW120684)

Organism: Homo sapiens
Category: Protein

## Description
NF-kB transcription factor plays a role in the inflammatory and immune response of mammals. Acetylation of RelA regulates NF-kB activity. Tumor necrosis factor activates tumor necrosis factor receptor, recruiting proteins FADD, TRADD, RIP and TRAF6 to activate the NF-kB pathway. Activation of IKK complex causes the phosphorylation of I-kappa-B-alpha and triggers its degradation. I-kappa-B-alpha normally sequesters KF-kB in the cytoplasm, following its degradation, RELA and p50 (subunits of NF-kB) are liberated can translocate to the nucleus to activate gene expression. RelA and p50 associate with p300 and CREB transcriptional co-activators causing the acetylation of RelA and increase in transcriptional activity. Acetylated RelaA is targeted for deacetylation by transcriptional co-repressor Histone deacetylation 3 (HDAC3). This promotes its binding to I-kappa-B-alpha causing NF-kB's transport out of the nucleus and reduces its activity.

## Proteins
Tumor necrosis factor (TNF, P01375); Tumor necrosis factor receptor superfamily member 1B (TNFRSF1B, P20333); Tumor necrosis factor receptor superfamily member 1A (TNFRSF1A, P19438); FAS-associated death domain protein (FADD, Q13158); Tumor necrosis factor receptor type 1-associated DEATH domain protein (TRADD, Q15628); Receptor-interacting serine/threonine-protein kinase 1 (RIPK1, Q13546); Inhibitor of nuclear factor kappa-B kinase subunit alpha (CHUK, O15111); Inhibitor of nuclear factor kappa-B kinase subunit beta (IKBKB, O14920); NF-kappa-B essential modulator (IKBKG, Q9Y6K9); Nuclear factor NF-kappa-B p105 subunit (NFKB1, P19838); NF-kappa-B inhibitor alpha (NFKBIA, P25963); Transcription factor p65 (RELA, Q04206); Histone deacetylase 3 (HDAC3, O15379); CREB-binding protein (CREBBP, Q92793); Histone acetyltransferase p300 (EP300, Q09472); TNF receptor-associated factor 6 (TRAF6, Q9Y4K3)

## Compounds and other labels in the diagram
Acetyl; Phosphate

## References
PMID 12456660, PMID 15964800